Text mining of the figure suggests these Homo sapiens genes: PLCD4, PLCZ1, PTK2B, PDE3B, PDE3A, PRKCA, PRKAR1A, AGTR2, PRKAR1B, PRKACG, PLCB2, PRKCZ, PLCE1, PRKAR2B, PLCB4, SLC33A1, PRKACB, PRKD3, PLCG2, PRKCI, PRKCQ, PRKCE, PRKAR2A, PLCD3, PLCB1, PLCD1, PLCB3, PRKCH, PRKACA, PRKCG, PRKCD, PLCG1, PRKCB

Caption: Proposed signaling pathway by which the stimulatory effect of ANG II on ROMK channel activity in HK-fed rats is mediated via AT2Rs. AT2Rs and AT1Rs cooperate in the renal regulation of K+ excretion. The pathway by which ANG II inhibits ROMK channels in low-K+ (LK)-fed rats was previously reported (). PTK, protein tyrosine kinase; PLC, phospholipase C.
Paper: Angiotensin II type 2 receptor regulates ROMK-like K+ channel activity in the renal cortical collecting duct during high dietary K+ adaptation. Yuan Wei, et al. Am J Physiol Renal Physiol. 2014 Oct 1;307(7):F833-F843. PMC4187043, F13
Pathway figure: Stimulatory effect of ANG II on ROMK channel activity mediated via AT2Rs
